L-kynurenine degradation in Schistosoma japonicum (Blood fluke)

Class: Amino-acid degradation

Sub-pathway: L-alanine and anthranilate from L-kynurenine
Step 1 of 1: Kynureninase, gene SJCHGC00887, UniProt Q5DGJ1, EC 3.7.1.3
  L-kynurenine + H2O = anthranilate + L-alanine + H(+) [RHEA:16813]
  3-hydroxy-L-kynurenine + H2O = 3-hydroxyanthranilate + L-alanine + H(+) [RHEA:25143]
  Cofactors: pyridoxal 5'-phosphate
  Location: Cytoplasm
  Evidence for the pathway: by sequence model
